Relations of Homo sapiens BAALC in Comparative Toxicogenomics Database, through Pathway Commons
Gene-to-gene relations here were derived automatically, often by joining two papers through a shared chemical. They need not mean that one gene acts on the other.

BAALC has its expression controlled by NOG [PMID 27188386].
BAALC is affected by 17beta-estradiol [PMID 20660070]; 4,4'-sulfonyldiphenol [PMID 31601247]; Arsenic [PMID 25304211]; Arsenic Trioxide [PMID 19128835, 26705709]; S-(1,2-dichlorovinyl)-L-cysteine [PMID 35811015]; aflatoxin B1 [PMID 27153756]; all-trans-retinoic acid [PMID 21934132, 23724009]; benzo[a]pyrene [PMID 27901495]; bisphenol A [PMID 31601247]; carbamazepine [PMID 25979313]; dorsomorphin [PMID 27188386]; doxorubicin [PMID 29803840]; entinostat [PMID 26272509, 27188386]; fulvestrant [PMID 31601247]; iron dichloride [PMID 35984750]; lead(0) [PMID 28903495]; lipopolysaccharide [PMID 35811015]; methylmercury chloride [PMID 28001369]; progesterone [PMID 20660070]; temozolomide [PMID 31758290]; trichostatin A [PMID 24935251, 26272509, 27188386]; uranium atom [PMID 15672453]; valproic acid [PMID 19101580, 23179753, 25979313, 27188386, 29154799].